DTNA: pathway-derived functional interactions
Reactome functional interaction network. Organism: Homo sapiens.

DTNA is functionally linked, without direction, to [same complex, shared input] AGRN, DAG1, DMD, HSPG2, LAMA1, LAMA2, LAMB1, LAMC1, SGCA, SGCB, SGCD, SGCE, SGCG, SGCZ, SSPN, UTRN.
DTNA is functionally linked, without direction, to [same complex] SNTA1, SNTB1, SNTB2, SNTG2.